Glycolysis/Gluconeogenesis|amino sugar and nucleotide sugar metabolism|glycolysis in Clostridium acetobutylicum ATCC 824
Subsystem of OptFlux repository model iCAC490, a genome-scale metabolic model of Clostridium acetobutylicum ATCC 824. It holds 1 reaction and 1 gene.

reaction | equation | compartment | EC | gene rule | PMID
Protein-N(pai)-phosphohistidine:sugar N(pai)-phosphotransferase | D-Glucose + Protein N(pi)-phospho-L-histidine ⇌ D-Glucose 6-phosphate + Protein histidine | cytoplasm | 2.7.1.69 | CAC0570|CAC1354|CAC2995|CAC3425|CAC3427 | -